PRKCB (protein kinase C, beta)
Signalling relations curated in SPIKE. Organism: Homo sapiens.

- Member of: PRKC (family)
- Upstream: DAG activates (+) PRKCB [Nishizuka 1992, PMID 1411571]
- Upstream: Ca_2+ activates (+) PRKCB [Nishizuka 1992, PMID 1411571]
- Upstream: BLVRA activates (+) PRKCB by phosphorylation [Maines 2007, PMID 17227757]
- Downstream: PRKCB inhibits (-) KIT by phosphorylation [Blume-Jensen 1993, PMID 7693453]
- Downstream: PRKCB activates (+) CARD11 by phosphorylation [Sommer 2005, PMID 16356855]
- Downstream: PRKCB activates (+) RASGRP3 by phosphorylation [Teixeira 2003, PMID 12730099]
- Downstream: PRKCB inhibits (-) BTK by phosphorylation [Kang 2001, PMID 11598012]
- Downstream: PRKCB activates (+) DVL2 by phosphorylation [Chen 2003, PMID 12958364]
- Downstream: PRKCB activates (+) IKBKB by phosphorylation [Saijo 2002, PMID 12070292]
- Downstream: PRKCB activates (+) CHUK by phosphorylation [Saijo 2002, PMID 12070292]
- Interacts with: PDPK1 (IP) [PMID 16189514]; PDLIM7 (IP) [PMID 16713569]; DVL2 [PMID 12958364]; GRK2 (IP) [PMID 16189514]; EIF6 (IP) [PMID 16189514]; RGS2 (IP) [PMID 16189514]; CARD11 [PMID 16356855]; YWHAG (IP) [PMID 16189514]; RACK1 (IP) [PMID 16189514]; MAPK6 (IP) [PMID 16189514]; NCF1 [PMID 17069809]; CSF2RB [PMID 10490850]; GSK3B (IP) [PMID 16189514]; LGALS3 [PMID 9765207]; LMNB1 (IP) [PMID 16189514]; PDLIM5 (IP) [PMID 16713569]; GNA13 (IP) [PMID 16189514]; ZMYND8 (IP) [PMID 16713569]